Reaction: 2-oxoglutarate (MNXM1368744) + Protein-L-arginine (MNXM146517) + O2 (MNXM735438) = CO2 (MNXM13) + (3R)-3-hydroxy-L-arginine residue (MNXM146685) + succinate (MNXM25)
Not balanced or not checked.
Compounds:
- 2-oxoglutarate (MNXM1368744; chebi:16810), C5H4O5, charge -2, SMILES O=C([O-])CCC(=O)C(=O)[O-]
- Protein-L-arginine (MNXM146517; keggC:C00613), C7H13N5O2*2, charge 0, SMILES [*]NC(=O)[C@H](CCCNC(=N)N)NC([*])=O
- O2 (MNXM735438; chebi:15379), O2, charge 0, SMILES O=O
- CO2 (MNXM13; chebi:16526), CO2, charge 0, SMILES O=C=O
- (3R)-3-hydroxy-L-arginine residue (MNXM146685; chebi:78294), C6H13N4O2*2, charge 1, SMILES [*]N[C@H](C([*])=O)[C@H](O)CCNC(N)=[NH2+]
- succinate (MNXM25; chebi:30031), C4H4O4, charge -2, SMILES O=C([O-])CCC(=O)[O-]

The same reaction in each source database:
- MetaCyc: a [protein]-L-arginine + dioxygen + 2-oxoglutarate => a [protein]-(3R)-3-hydroxy-L-arginine + succinate + CO2

Names: [protein]-arginine 3-hydroxylase
EC numbers: 1.14.11.73 ([protein]-arginine 3-hydroxylase)
Source identifiers: MetaCyc RXN-20590
MetaNetX MNXR164936
